Pathway figure: Regulatory changes in the pathway of plant hormone signal transduction between female and male flowers
Paper: Large-scale collection and annotation of gene models for date palm (Phoenix dactylifera, L.). Guangyu Zhang, et al. Plant Mol Biol. 2012 Aug;79(6):521-536. PMC3402680, F8
Candidate Homo sapiens genes, from OCR of the figure and alias matching: TMEM37, BIN2, BDKRB2, TF, CDKN2A

Caption: Regulatory changes in the pathway of plant hormone signal transduction between female and male flowers. Colored rectangles correspond to genes involved in the pathway. Up-regulated genes (red) in female flowers and those participated in the pathway present in Arabidopsis but undetected in our data (jade-green) are indicated
